# (+)-(1E,4E,6S,7R)-Germacra-1(10),4-dien-6-ol
KEGG compound C21686
Also called: (1S,2E,6E,10R)-3,7-Dimethyl-10-(propan-2-yl)cyclodeca-2,6-dien-1-ol

Properties:
* Formula: C15H26O
* Exact mass: 222.1984
* Mol weight: 222.3663

Reactions:
* trans,trans-Farnesyl diphosphate + H2O <=> (+)-(1E,4E,6S,7R)-Germacra-1(10),4-dien-6-ol + Diphosphate (R11831, EC 4.2.3.166)

Cross-references:
* PubChem: 350078263
